Organism: Streptococcus gordonii (strain Challis / ATCC 35105 / BCRC 15272 / CH1 / DL1 / V288)

Sub-pathway: N(2)-acetyl-L-ornithine from L-glutamate
Step 2 of 4: Acetylglutamate kinase, gene argB (SGO_1567), UniProt A8AYI5, EC 2.7.2.8
  N-acetyl-L-glutamate + ATP = N-acetyl-L-glutamyl 5-phosphate + ADP [RHEA:14629]
  Location: Cytoplasm
  Function: Catalyzes the ATP-dependent phosphorylation of N-acetyl-L-glutamate.
  Evidence for the pathway: by sequence model
Step 3 of 4: N-acetyl-gamma-glutamyl-phosphate reductase, gene argC (SGO_1569), UniProt A8AYI7, EC 1.2.1.38
  N-acetyl-L-glutamate 5-semialdehyde + phosphate + NADP(+) = N-acetyl-L-glutamyl 5-phosphate + NADPH + H(+) [RHEA:21588]
  Location: Cytoplasm
  Evidence for the pathway: by sequence model

Sub-pathway: carbamoyl phosphate from bicarbonate
Step 1 of 1: Carbamoyl phosphate synthase large chain, gene carB (SGO_1104), UniProt A8AX83, EC 6.3.4.16, 6.3.5.5
  hydrogencarbonate + L-glutamine + 2 ATP + H2O = carbamoyl phosphate + L-glutamate + 2 ADP + phosphate + 2 H(+) [RHEA:18633]
  hydrogencarbonate + NH4(+) + 2 ATP = carbamoyl phosphate + 2 ADP + phosphate + 2 H(+) [RHEA:18029]
  Cofactors: Mg(2+), Mn(2+)
  Evidence for the pathway: by sequence model

Sub-pathway: L-arginine from L-ornithine and carbamoyl phosphate
Step 2 of 3: Argininosuccinate synthase, gene argG (SGO_0175), UniProt A8AUN6, EC 6.3.4.5
  L-citrulline + L-aspartate + ATP = 2-(N(omega)-L-arginino)succinate + AMP + diphosphate + H(+) [RHEA:10932]
  Location: Cytoplasm
  Evidence for the pathway: by sequence model
Step 3 of 3: Argininosuccinate lyase, gene argH (SGO_0176), UniProt A8AUN7, EC 4.3.2.1
  2-(N(omega)-L-arginino)succinate = fumarate + L-arginine [RHEA:24020]
  Location: Cytoplasm
  Evidence for the pathway: by sequence model

Pathway: L-arginine biosynthesis (amino-acid biosynthesis) in Streptococcus gordonii (strain Challis / ATCC 35105 / BCRC 15272 / CH1 / DL1 / V288).
